MNXR201813: reaction in the MetaNetX namespace

Reaction: S-adenosyl-L-homocysteine (MNXM1102167) + proatranorin I (MNXM1377800) = S-adenosyl-L-methionine (MNXM1363767) + 4-O-demethylbarbatate (MNXM1377799)
Mass and charge balanced.
Compounds:
- S-adenosyl-L-homocysteine (MNXM1102167; chebi:57856), C14H20N6O5S, charge 0, SMILES NC1=NC=NC2=C1N=CN2[C@@H]1O[C@H](CSCC[C@H]([NH3+])C(=O)[O-])[C@@H](O)[C@H]1O
- proatranorin I (MNXM1377800; chebi:192548), C19H20O7, charge 0, SMILES COC(=O)C1=C(O)C(C)=C(OC(=O)C2=C(O)C(C)=C(O)C=C2C)C=C1C
- S-adenosyl-L-methionine (MNXM1363767; chebi:59789), C15H23N6O5S, charge 1, SMILES C[S+](CC[C@H]([NH3+])C(=O)[O-])C[C@H]1O[C@@H](N2C=NC3=C2N=CN=C3N)[C@H](O)[C@@H]1O
- 4-O-demethylbarbatate (MNXM1377799; chebi:192547), C18H17O7, charge -1, SMILES CC1=CC(OC(=O)C2=C(O)C(C)=C(O)C=C2C)=C(C)C(O)=C1C(=O)[O-]
EC numbers: 2.1.1

The same reaction in each source database:
- MetaCyc RXN-22753: S-adenosyl-L-methionine + 4-O-demethylbarbatate => S-adenosyl-L-homocysteine + proatranorin I
- Rhea 72899: 4-O-demethylbarbatate + S-adenosyl-L-methionine = proatranorin I + S-adenosyl-L-homocysteine
